MNXR160899: Phospholipase A2 (14:0/20:5(5Z,8Z,11Z,14Z,17Z)) (phosphatidylcholine)

Reaction: 1-14:0-2-lysophosphatidylcholine + (5Z,8Z,11Z,14Z,17Z)-eicosapentaenoate = Phosphatidylcholine(14:0/20:5(5Z,8Z,11Z,14Z,17Z)) + H2O
Not balanced or not checked.
Compounds:
- 1-14:0-2-lysophosphatidylcholine (MNXM1091648; biggM:1agpc140)
- (5Z,8Z,11Z,14Z,17Z)-eicosapentaenoate (MNXM727959; chebi:58562), C20H29O2, charge -1, SMILES CC/C=C\C/C=C\C/C=C\C/C=C\C/C=C\CCCC(=O)[O-]
- Phosphatidylcholine(14:0/20:5(5Z,8Z,11Z,14Z,17Z)) (MNXM1093714; biggM:pc140205n3)
- H2O (WATER; mnx:WATER), H2O, charge 0, SMILES [H]O[H]

The same reaction in each source database:
- BiGG PLA2PC_MYRS_EPA_c (Phospholipase A2 (14:0/20:5(5Z,8Z,11Z,14Z,17Z)) (phosphatidylcholine)): H+ + Timnodonic acid C20:5, n-3 + 1-14:0-2-lysophosphatidylcholine = H2O H2O + Phosphatidylcholine(14:0/20:5(5Z,8Z,11Z,14Z,17Z))
